4933426M11Rik: innate immunity interactions
Curated in InnateDB. Organism: Mus musculus.

4933426M11Rik interacts with Tal1 (physical association; 4933426M11Rik dna). chromatin immunoprecipitation assay, hematopoietic progenitor cell, hematopoietic cell line, PMID 19346495